Left side:
- selenophosphate: CHEBI:16144; formula O3PSe, charge -3; SMILES [O-]P([O-])([O-])=[Se]
- UDP-N-acetyl-alpha-D-glucosamine [UDP-N-acetyl-α-D-glucosamine(2−)]: CHEBI:57705; formula C17H25N3O17P2, charge -2; SMILES CC(=O)N[C@H]1[C@@H](OP(=O)([O-])OP(=O)([O-])OC[C@H]2O[C@@H](n3ccc(=O)[nH]c3=O)[C@H](O)[C@@H]2O)O[C@H](CO)[C@@H](O)[C@@H]1O
- H2O [water]: CHEBI:15377; formula H2O, charge 0; SMILES O
Right side:
- N-acetyl-1-seleno-beta-D-glucosamine [N-acetyl-1-seleno-β-D-glucosamine(1−)]: CHEBI:195547; formula C8H14NO5Se, charge -1; SMILES CC(=O)N[C@@H]1[C@@H](O)[C@H](O)[C@@H](CO)O[C@H]1[Se-]
- UDP [UDP(3−)]: CHEBI:58223; formula C9H11N2O12P2, charge -3; SMILES O=c1ccn([C@@H]2O[C@H](COP(=O)([O-])OP(=O)([O-])[O-])[C@@H](O)[C@H]2O)c(=O)[nH]1
- phosphate [hydrogenphosphate]: CHEBI:43474; formula HO4P, charge -2; SMILES O=P([O-])([O-])O
- H(+) [hydron]: CHEBI:15378; formula H, charge 1; SMILES [H+]
Reaction SMILES (left to right): [O-]P([O-])([O-])=[Se].CC(=O)N[C@H]1[C@@H](OP(=O)([O-])OP(=O)([O-])OC[C@H]2O[C@@H](N3C=CC(=O)NC3=O)[C@H](O)[C@@H]2O)O[C@H](CO)[C@@H](O)[C@@H]1O.[H]O[H]>>CC(=O)N[C@@H]1[C@@H](O)[C@H](O)[C@@H](CO)O[C@H]1[Se-].O=C1C=CN([C@@H]2O[C@H](COP(=O)([O-])OP(=O)([O-])[O-])[C@@H](O)[C@H]2O)C(=O)N1.O=P([O-])([O-])O.[H+]
Status: approved, chemically balanced.

Literature: PMID:38395953, PMID:36071162

These participants make up RHEA:77159: selenophosphate + UDP-N-acetyl-alpha-D-glucosamine + H2O = N-acetyl-1-seleno-beta-D-glucosamine + UDP + phosphate + H(+)
